Candidate Homo sapiens genes, from OCR of the figure and alias matching: ENG, GDF2, SMAD4, ALK, SMAD5, SMAD1
Candidate Mus musculus genes, from OCR of the figure and alias matching: Eng, Acvrl1, Gdf2, Smad4, Alk, Smad5, Smad1, Actr2, Smad3, Smad2

Caption: A simplified model of the TGF-β signaling pathway. Abnormalities of this cascade may lead to different types of HHT. Several genes are indicated in HHT pathogenesis. Endoglin, the product of ENG gene expression, is responsible for signal modulation between ALK1 and ALK5 receptors. Mutations in ACVRL1 result in faulty interaction of ALK1 with other TGF signaling proteins. BMP9 protein, the product of GDF2, interacts with both ALK1 and endoglin. SMAD4 is involved in later steps of this signaling cascade together with other SMAD proteins. Its malfunction may also lead to HHT [, ]
Paper: Genetic syndromes with vascular malformations – update on molecular background and diagnostics. Adam Ustaszewski, et al. Arch Med Sci. 2021;17(4):965-991. PMC8314420, F2
Pathway figure: Genetic syndromes with vascular malformations – update on molecular background and diagnostics
